kidney development enabled by ngfrb Drer
Organism: Danio rerio
Type: Gene Ontology causal activity model
Gene products: ngfrb

Activities:
1. activity of ngfrb [mutant phenotype: PMID 32988586]
   is causally upstream of or within kidney development [mutant phenotype: PMID 32988586]